SCH772984
organism not stated, Comparative Toxicogenomics Database, MeSH C587178

Effects on cell and tissue processes:
- SCH772984 inhibits the reaction [APP protein modified form results in decreased cell migration], in Neural Stem Cells, Cells, Cultured (PMID 30399361)
